Reaction class: C1a-C2a:*-*:C1c-C2b; C1b-C2b:*-*:C1c+C5a-C2b+C2c; C1c-C2b:O1a-*:C1a+C1b-C2a+C2b; C5a-C2c:*-*:C1b+C6a+O5a-C2b+C6a+O1a
KEGG reaction class RC00750 (atom-type changes at the reaction centre, the different atoms and the matched atoms)

Substrate-product pairs:
- 2-Hydroxy-2,4-pentadienoate / 4-Hydroxy-2-oxopentanoate

Reactions:
- 2-Hydroxy-2,4-pentadienoate + H2O <=> 4-Hydroxy-2-oxopentanoate (R02601)

Pathways:
- Phenylalanine metabolism (rn00360)
- Benzoate degradation (rn00362)
- Dioxin degradation (rn00621)
- Xylene degradation (rn00622)
- Metabolic pathways (rn01100)
- Microbial metabolism in diverse environments (rn01120)
- Degradation of aromatic compounds (rn01220)

Orthologs:
- 2-keto-4-pentenoate hydratase [EC:4.2.1.80] (K02554)
- 2-oxopent-4-enoate/cis-2-oxohex-4-enoate hydratase [EC:4.2.1.80 4.2.1.132] (K18364)
